Reaction: hydrazine (MNXM728383) + 2 e(-) (MNXM861) = 2 NH4(+) (MNXM729302)
Not balanced or not checked.
Compounds:
- hydrazine (MNXM728383; chebi:15571), H4N2, charge 0, SMILES [H]N([H])N([H])[H]
- e(-) (MNXM861; chebi:10545)
- NH4(+) (MNXM729302; chebi:28938), H4N, charge 1, SMILES [H][N+]([H])([H])[H]

The same reaction in each source database:
- KEGG: Hydrazine + 2 e- + 2 H+ <=> 2 Ammonia
- ModelSEED: 4 H+ + Hydrazine + 2 e- = 2 NH3

Names: reduced ferredoxin:dinitrogen oxidoreductase (ATP-hydrolysing); Reduced ferredoxin:dinitrogen oxidoreductase (ATP-hydrolysing); R00153; nitrogenase
EC numbers: 1.18.6.1 (nitrogenase)
Source identifiers: KEGG R00153, ModelSEED rxn11949
MetaNetX MNXR106412
